Text mining of the figure suggests these Homo sapiens genes: SERPINB3, IFI27, PSMD9, ZNRD2, DCTN6, TMED7, H3P23, CDK16, TNFSF10, FAS, FASN

Caption: Model of the tumorigenic role of cyclin-dependent kinase 16 (Cdk16). In normal tissue (left), Cdk16 is required for spermatogenesis and neuron differentiation. In cancer cells, including cutaneous squamous cell carcinoma (SCC) cells (right), Cdk16 phosphorylates p27 at Ser10, thereby promoting p27 ubiquitination/degradation, which leads to cell cycle progression and decreased levels of apoptosis. An unknown mechanism may also exist in the Cdk16–apoptosis pathway. Lipid nanoparticle-mediated siRNA (LNP-siRNA) therapy against Cdk16 recently succeeded in a murine xenograft model.
Paper: Novel Therapeutic Targets in Cutaneous Squamous Cell Carcinoma. Teruki Yanagi, et al. Front Oncol. 2018;8:79. PMC5876309, F1
Pathway figure: Model of the tumorigenic role of cyclin-dependent kinase 16 (Cdk16)
